Regulator: LEUTX (leucine twenty homeobox)
Species: Homo sapiens
Database: CollecTRI2
Regulator class: DNA-binding transcription factor
Content: signed links from curated resources and from text mining of abstracts (ExTRI2); counts in brackets are statements of an increase or a decrease

Activated targets (3):
- DPPA3 (developmental pluripotency associated 3): ExTRI2; PMID 36876139
- KDM4E (lysine demethylase 4E): ExTRI2; PMID 33502067
- ZNF280A (zinc finger protein 280A): ExTRI2; PMID 36876139
